MNXR117849: reaction in the MetaNetX namespace

Reaction: N-hydroxypentahomomethionine + a reduced flavin + O2 = an oxidized flavin + N,N-dihydroxy-L-pentahomomethionine + H2O
Not balanced or not checked.
Compounds:
- N-hydroxypentahomomethionine (MNXM4732; chebi:50763), C10H21NO3S, charge 0, SMILES CSCCCCCCCC(NO)C(=O)O
- a reduced flavin (MNXM728238; chebi:62787), C12H11N4O2*, charge 0, SMILES [*]N1C2=CC(C)=C(C)C=C2NC2=C1NC(=O)NC2=O
- O2 (MNXM735438; chebi:15379), O2, charge 0, SMILES O=O
- an oxidized flavin (MNXM729100; chebi:60531), C12H8N4O2*, charge -1, SMILES [*]N1C2=CC(C)=C(C)C=C2N=C2C(=O)[N-]C(=O)N=C21
- N,N-dihydroxy-L-pentahomomethionine (MNXM736680; chebi:134671), C10H20NO4S, charge -1, SMILES CSCCCCCCC[C@@H](C(=O)[O-])N(O)O
- H2O (WATER; mnx:WATER), H2O, charge 0, SMILES [H]O[H]

The same reaction in each source database:
- MetaCyc RXN-13004: N-hydroxypentahomomethionine + dioxygen + a reduced [NADPH-hemoprotein reductase] => N,N-dihydroxypentahomomethionine + H2O + an oxidized [NADPH-hemoprotein reductase]
